# AKT3
Organism: Homo sapiens
Identifier: Q9Y243
Protein name: RAC-gamma serine/threonine-protein kinase

Regulation collected from pathway and interaction resources:
- PTPA (Serine/threonine-protein phosphatase 2A activator) inhibits AKT3 [ACSN, KEGG, TCRcuration; PMID 10026142, 10995457, 16406523, 16680151, 18039929, 18042541, 18559511, 18588945, 19216069, 20452955, 16227604, 19405949, 23109003]
- PPP2CA (Serine/threonine-protein phosphatase 2A catalytic subunit alpha isoform) inhibits AKT3 [ACSN, DEPOD, InnateDB, SIGNOR; PMID 10026142, 10995457, 16406523, 16680151, 18039929, 18042541, 18559511, 18588945, 19216069, 20452955, 18160256, 15367694]
- PPP2CB (Serine/threonine-protein phosphatase 2A catalytic subunit beta isoform) inhibits AKT3 [ACSN, DEPOD, SIGNOR; PMID 10026142, 10995457, 16406523, 16680151, 18039929, 18042541, 18559511, 18588945, 19216069, 20452955, 18160256]
- PPP2R3B (Serine/threonine-protein phosphatase 2A regulatory subunit B'' subunit beta) inhibits AKT3 [ACSN, KEGG; PMID 10026142, 10995457, 16406523, 16680151, 18039929, 18042541, 18559511, 18588945, 19216069, 20452955]
- PDPK1 (3-phosphoinositide-dependent protein kinase 1) activates AKT3 [ACSN, Cui2007, HPRD, HPRD-phos, KEGG, NCI-PID, PhosphoPoint, PhosphoSite, REACH, SIGNOR, Wang, dbPTM, iPTMnet, phosphoELM; PMID 15718470, 19203586, 12162751, 9512493, 10208883, 23603119, 34419139]
- MTOR (Serine/threonine-protein kinase mTOR) activates AKT3 [ACSN, Wang; PMID 15718470, 17277771, 17517883, 18372248, 19203586]
- PRKCZ (Protein kinase C zeta type) activates (majority of sources) or inhibits AKT3 [HPRD, HPRD-phos, InnateDB, KEGG, Lit-BM-17, PhosphoPoint, PhosphoSite, SIGNOR, SPIKE, iPTMnet, phosphoELM; PMID 12162751, 9512493, 9305920, 25241761]
- PHLPP1 (PH domain leucine-rich repeat-containing protein phosphatase 1) inhibits AKT3 [DEPOD, InnateDB, Kinexus, Reactome, SIGNOR; PMID 17386267, 19261608, 9512493]
- PHLPP2 (PH domain leucine-rich repeat-containing protein phosphatase 2) inhibits AKT3 [DEPOD, InnateDB, KEGG, Kinexus, Reactome, SIGNOR; PMID 17386267, 19261608, 9512493]
- HSP90AA1 (Heat shock protein HSP 90-alpha) inhibits AKT3 [ACSN, HINT; PMID 12176997, 33961781]
- HSP90AB1 (Heat shock protein HSP 90-beta) inhibits AKT3 [ACSN, HINT; PMID 12176997, 33961781]
- PRKCD (Protein kinase C delta type) acts on AKT3 [HPRD, HPRD-phos, PhosphoPoint, PhosphoSite, iPTMnet, phosphoELM; PMID 12162751, 9512493]
- PTEN (Phosphatidylinositol 3,4,5-trisphosphate 3-phosphatase and dual-specificity protein phosphatase PTEN) activates (majority of sources) or inhibits AKT3 [SignaLink3, Wang; PMID 10644997, 23331499]
- TCL1A (T-cell leukemia/lymphoma protein 1A) activates AKT3 [HPRD, InnateDB, SIGNOR, SPIKE; PMID 11707444, 10983986]
- ACP1 (Low molecular weight phosphotyrosine protein phosphatase) inhibits AKT3 [SIGNOR; PMID 17353188]
- ATM (Serine-protein kinase ATM) acts on AKT3 [SPIKE; PMID 17525332]
- FAM107A (Actin-associated protein FAM107A) activates AKT3 [SIGNOR; PMID 10983986]
- HSPB1 (Heat shock protein beta-1) activates AKT3 [SPIKE; PMID 18266962]
- HSPB2 (Heat shock protein beta-2) activates AKT3 [SPIKE; PMID 18266962]
- HSPB6 (Heat shock protein beta-6) activates (majority of sources) or inhibits AKT3 [SPIKE; PMID 18948619]
- ILK (Scaffold protein ILK) activates AKT3 [Cui2007, KEGG, Kinexus, Wang; PMID 9512493]
- MAPKAP1+MLST8+MTOR+RICTOR complex activates AKT3 [SPIKE; PMID 17680028]
- MTCP1 (Protein p13 MTCP-1) activates AKT3 [KEGG, SIGNOR; PMID 10983986]
- PDK1 ([Pyruvate dehydrogenase (acetyl-transferring)] kinase isozyme 1, mitochondrial) activates AKT3 [HPRD, KEGG, Kinexus, PhosphoPoint, PhosphoSite, Wang, iPTMnet, phosphoELM; PMID 9512493]
- PDK2 ([Pyruvate dehydrogenase (acetyl-transferring)] kinase isozyme 2, mitochondrial) activates AKT3 [REACH, SPIKE; PMID 12162751]
- TRAF6 (TNF receptor-associated factor 6) activates AKT3 [SPIKE; PMID 19713527]
- Signalling regulators without a cited paper, each inhibits AKT3: AKT1S1 [Wang]; MAPK14, OGT, THEM4, TRIB3 [KEGG]
- Signalling regulators without a cited paper, each activates AKT3: C5, CRTC2, PDPK2P, PIK3R6 [KEGG]; FLT1, GNAI1, GNAI2, GNAI3, GNAO1, GNAZ, PIK3CB, PIK3CD, PIK3CG, PIK3R1, PIK3R2, PIK3R3, PIK3R5, PTK2B, S1PR3, VEGFA [Wang]; MAP3K7, PIK3CA, SRC [Cui2007, Wang]; TGFBR2 [PhosphoNetworks, Wang]
- AR (Androgen receptor) regulates transcription of AKT3 [HTRIdb; PMID 20610535]
- FOXP3 (Forkhead box protein P3) regulates transcription of AKT3 [HTRIdb; PMID 20554955]
- STAT6 (Signal transducer and activator of transcription 6) regulates transcription of AKT3 [PAZAR; PMID 21828071]
- hsa-miR-29a-3p targets the mRNA of AKT3 [miRTarBase; PMID 26482618, 26512921]
- hsa-miR-29b targets the mRNA of AKT3 [miRTarBase; PMID 25784815, 32045877]
- hsa-miR-122a;hsa-miR-122 targets the mRNA of AKT3 [miRTarBase; PMID 19296470]
- hsa-miR-124-3p targets the mRNA of AKT3 [miRTarBase; PMID 34277703]
- hsa-miR-15a-5p targets the mRNA of AKT3 [miRTarBase; PMID 23233752]
- hsa-miR-15b targets the mRNA of AKT3 [miRTarBase; PMID 28254819]
- hsa-miR-16 targets the mRNA of AKT3 [miRTarBase; PMID 23233752]
- hsa-miR-29b-1-5p targets the mRNA of AKT3 [miRTarBase; PMID 28365400]
- hsa-miR-29c targets the mRNA of AKT3 [miRTarBase; PMID 28160548]
- hsa-miR-424-5p targets the mRNA of AKT3 [miRTarBase; PMID 32520206]
- hsa-miR-489-3p targets the mRNA of AKT3 [ncRDeathDB; PMID 24686007]
- hsa-miR-489-5p targets the mRNA of AKT3 [ncRDeathDB; PMID 24686007]
- hsa-miR-505 targets the mRNA of AKT3 [ncRDeathDB; PMID 22051041]
- hsa-miR-505* targets the mRNA of AKT3 [ncRDeathDB; PMID 22051041]
- hsa-miR-519d-3p targets the mRNA of AKT3 [miRTarBase, ncRDeathDB; PMID 22262409]
- hsa-miR-519d-5p targets the mRNA of AKT3 [ncRDeathDB; PMID 22262409]
- hsa-miR-641 targets the mRNA of AKT3 [miRTarBase; PMID 32423991]
- Small molecules without a cited paper, each acts on AKT3: 25227436, 42611257, 6442177 [CancerDrugsDB]
- Phosphorylation at Ser120 by PDK1 [HPRD, KEA, PhosphoSite, phosphoELM; PMID 9512493]
- Dephosphorylation at Thr305 by PPP2CA [DEPOD, SIGNOR; PMID 18160256, 15367694]; PPP2CB [DEPOD, SIGNOR; PMID 18160256]
- Phosphorylation at Thr305 by PDPK1 [HPRD, KEA, NCI-PID, PhosphoSite, REACH, SIGNOR, dbPTM, phosphoELM; PMID 12162751, 9512493, 34419139]; PPP2CA [SIGNOR; PMID 15367694, 18160256]; PRKCZ [HPRD, KEA, PhosphoSite, SIGNOR, phosphoELM; PMID 12162751, 9512493]; PPP2CB [SIGNOR; PMID 18160256]; PDK1 [HPRD, KEA, PhosphoSite, phosphoELM; PMID 9512493]
- Dephosphorylation at Thr309 by PPP2CB [SIGNOR; PMID 18160256]
- Phosphorylation at Thr309 by PPP2CB [SIGNOR; PMID 18160256]
- Dephosphorylation at Ser472 by PPP2CA [DEPOD, SIGNOR; PMID 18160256, 15367694]; PHLPP2 [DEPOD, SIGNOR; PMID 17386267, 19261608]; PHLPP1 [DEPOD, SIGNOR; PMID 17386267, 19261608]; PPP2CB [DEPOD, SIGNOR; PMID 18160256]; ACP1 [SIGNOR; PMID 17353188]
- Phosphorylation at Ser472 by PHLPP2 [KEA, Reactome, SIGNOR; PMID 9512493, 17386267, 19261608]; PPP2CA [SIGNOR; PMID 15367694, 18160256]; PHLPP1 [KEA, Reactome, SIGNOR; PMID 9512493, 19261608]; PRKCD [HPRD, KEA, PhosphoSite, phosphoELM; PMID 12162751, 9512493]; PPP2CB [SIGNOR; PMID 18160256]; ACP1 [SIGNOR; PMID 17353188]; PRKCZ [SIGNOR; PMID 12162751]; ILK [KEA; PMID 9512493]
- Phosphorylation at Ser474 by PPP2CB [SIGNOR; PMID 18160256]
- Binding partners, no direction known: CASP3 [InnateDB, Lit-BM-17, SPIKE; PMID 17544405, 25241761]

Intercellular roles and location: intracellular, receptor
SignaLink pathways: Innate immune pathways; Receptor tyrosine kinase; T-cell receptor